Organism: Homo sapiens
Source: miRTarBase
Content: experimentally tested microRNA to target interactions; genes are those of the organism named

Repressed targets with strong evidence (17):
- ANO1 (anoctamin 1): ELISA, Immunohistochemistry, Luciferase reporter assay, qRT-PCR, Western blot; PMID 28193228
- BMI1 (BMI1 proto-oncogene, polycomb ring finger): Luciferase reporter assay, Western blotting, qRT-PCR (site UAACAGGAAACAGUAUUGUAUG); PMID 33407350
- BRD4 (bromodomain containing 4): Luciferase reporter assay, Western blotting, Immunoprecipitaion (IP), qRT-PCR; PMID 34024119
- CD1C (CD1c molecule): Flow, Luciferase reporter assay, qRT-PCR, Western blot; PMID 27296666
- CXCR4 (C-X-C motif chemokine receptor 4): Luciferase reporter assay, Western blotting, Immunoprecipitaion (IP), Immunohistochemistry (IHC), qRT-PCR, In situ hybridization; PMID 31815619, 32016478
- GJA1 (gap junction protein alpha 1): qRT-PCR, Western blot; PMID 26283635
- HDAC4 (histone deacetylase 4): Immunohistochemistry, In situ hybridization, qRT-PCR, Western blot; PMID 27563877
- ID1 (inhibitor of DNA binding 1): Luciferase reporter assay, qRT-PCR, Western blot (site GGAAAUUGCUUUGUAUUGUAUAU); PMID 22592211
- KCTD15 (potassium channel tetramerization domain containing 15): Luciferase reporter assay, qRT-PCR, Western blotting (site UACGAUGCCUGUAGACUUGUAUA); PMID 33137828
- NFKBIA (NFKB inhibitor alpha): Luciferase reporter assay, qRT-PCR, Western blot; PMID 27312547
- P2RX5 (purinergic receptor P2X 5): Luciferase reporter assay, qRT-PCR, Western blot (site 5'ggACAGAACGGUUCUUGUAUa3', 5'ggACAGAACGGUUCUUGCGCa3'); PMID 26677080
- STC2 (stanniocalcin 2): Luciferase reporter assay, Western blotting, qRT-PCR; PMID 32547079
- TBC1D9 (TBC1 domain family member 9): Luciferase reporter assay, qRT-PCR; PMID 24303078
- TNF (tumor necrosis factor): Luciferase reporter assay, Western blotting, RNA-seq, qRT-PCR, Flow cytometry; PMID 32411707
- TWIST1 (twist family bHLH transcription factor 1): Luciferase reporter assay, Western blot, qRT-PCR; PMID 27094913
- UBE2C (ubiquitin conjugating enzyme E2 C): Luciferase reporter assay, Western blotting, qRT-PCR (site AGCCUCGGUUGAGCCCUUGUAUA); PMID 31646760
- WEE1 (WEE1 G2 checkpoint kinase): Flow, Luciferase reporter assay, qRT-PCR, Western blot (site AUUGUGAAUUAG-ACUUGUAUA, AUUGUGAAUUAG-ACUUGAUAU); PMID 23778472

Weak evidence from HITS-CLIP, PMID 19536157 (4):
CRISPLD2 NDUFAF7 UTP15 ZNF546

Weak evidence from HITS-CLIP, PMID 23313552 (12):
ANAPC16 RUFY2 MBNL1 SEMA4D KLF10 COPB2 C1orf216 SFT2D3 SPAG9 ITGA3 ZNF800 MYOM2

Weak evidence from HITS-CLIP, PMID 23824327 (11):
BRPF3, GREM1, ZNF585A, PAPOLG, CLN6, TRIM44, SLFN12L, DUSP6, MSH6, PURA, POLA2

Weak evidence from HITS-CLIP, PMID 24374217 (12):
ARL1, CLTC, GOLM2, HSD17B12, HSPA13, MTRNR2L2, MTRNR2L8, NAP1L5, PRPF8, PTPRS, SCOC, SLC2A13

Weak evidence from HITS-CLIP, PMID 27418678 (1):
CNKSR2

Weak evidence from Immunohistochemistry, qRT-PCR, PMID 24327545 (1):
- SMARCB1 (SWI/SNF related BAF chromatin remodeling complex subunit B1)

Weak evidence from PAR-CLIP, HITS-CLIP, PMID 21572407 (1):
- VAC14 (VAC14 component of PIKFYVE complex)

Weak evidence from PAR-CLIP, PMID 20371350 (16):
COX6A1, COX6A1P2, CSTF2, DLX2, EIF4A2, GID4, HMGB2, MDM2, NOLC1, PUS3, RNF11, RPS16, TES, TTC33, WNK1, ZNF181

Weak evidence from PAR-CLIP, PMID 21572407 (20):
TOR1AIP2, AGO3, AASDHPPT, ZNF136, SIPA1L2, MGAT4C, SYF2, SLC16A14, VEZF1, RORA, REL, DSG2, ATP5MJ, SLC6A8, HBP1, LURAP1L, ACP1, ZNF264, SLC35A5, RAC1

Weak evidence from PAR-CLIP, PMID 22012620 (13):
- ABCC4 (ATP binding cassette subfamily C member 4 (PEL blood group))
- ALG10B (ALG10 alpha-1,2-glucosyltransferase B)
- AR (androgen receptor)
- ATXN7L1 (ataxin 7 like 1)
- BRD7 (bromodomain containing 7)
- BRI3BP (BRI3 binding protein)
- C2CD5 (C2 calcium dependent domain containing 5)
- DSTYK (dual serine/threonine and tyrosine protein kinase)
- LDLR (low density lipoprotein receptor)
- OCIAD1 (OCIA domain containing 1)
- PPP1R10 (protein phosphatase 1 regulatory subunit 10)
- RHOBTB3 (Rho related BTB domain containing 3)
- SNTB2 (syntrophin beta 2)

Weak evidence from PAR-CLIP, PMID 22100165 (4):
- SLC36A4 (solute carrier family 36 member 4)
- ZBTB4 (zinc finger and BTB domain containing 4)
- PRKCB (protein kinase C beta)
- HAT1 (histone acetyltransferase 1)

Weak evidence from PAR-CLIP, PMID 22291592 (2):
- ACVR2B (activin A receptor type 2B)
- BTG1 (BTG anti-proliferation factor 1)

Weak evidence from PAR-CLIP, PMID 23446348 (10):
- PHF8 (PHD finger protein 8)
- LCOR (ligand dependent nuclear receptor corepressor)
- E2F8 (E2F transcription factor 8)
- CREB1 (cAMP responsive element binding protein 1)
- KPNA6 (karyopherin subunit alpha 6)
- FZD5 (frizzled class receptor 5)
- ADH1B (alcohol dehydrogenase 1B (class I), beta polypeptide)
- UBXN2B (UBX domain protein 2B)
- ZNF652 (zinc finger protein 652)
- ASB11 (ankyrin repeat and SOCS box containing 11)

Weak evidence from PAR-CLIP, PMID 23592263 (10):
- SP100 (SP100 nuclear body protein)
- ARAP2 (ArfGAP with RhoGAP domain, ankyrin repeat and PH domain 2)
- MID1 (midline 1)
- IRF2BP2 (interferon regulatory factor 2 binding protein 2)
- INSIG1 (insulin induced gene 1)
- SEC24A (SEC24 homolog A, COPII component)
- PPIL4 (peptidylprolyl isomerase like 4)
- MSMO1 (methylsterol monooxygenase 1)
- CREBRF (CREB3 regulatory factor)
- SHOC2 (SHOC2 leucine rich repeat scaffold protein)

Weak evidence from PAR-CLIP, PMID 24398324 (1):
- CREBZF (CREB/ATF bZIP transcription factor)

Weak evidence from PAR-CLIP, PMID 26701625 (4):
DCUN1D3 EN1 IFNLR1 SGMS1

Weak evidence from PAR-CLIP, PMID 27292025 (4):
LUZP1, SMAD2, PRR5-ARHGAP8, RAP2C

microRNA: hsa-miR-381-3p
